MNXR170266: reaction in the MetaNetX namespace

Reaction: CDP-choline (MNXM1103046) + 1-O-hexadecyl-2-(5Z,8Z,11Z,14Z-eicosatetraenoyl)-sn-glycerol (MNXM146834) = CMP (MNXM1103302) + H(+) (MNXM1) + 1-O-hexadecyl-2-(5Z,8Z,11Z,14Z)-eicosatetraenoyl-sn-glycero-3-phosphocholine (MNXM70815)
Mass and charge balanced.
Compounds:
- CDP-choline (MNXM1103046; chebi:58779), C14H25N4O11P2, charge -1, SMILES C[N+](C)(C)CCOP(=O)([O-])OP(=O)([O-])OC[C@H]1O[C@@H](N2C=CC(N)=NC2=O)[C@H](O)[C@@H]1O
- 1-O-hexadecyl-2-(5Z,8Z,11Z,14Z-eicosatetraenoyl)-sn-glycerol (MNXM146834; chebi:77184), C39H70O4, charge 0, SMILES CCCCC/C=C\C/C=C\C/C=C\C/C=C\CCCC(=O)O[C@@H](CO)COCCCCCCCCCCCCCCCC
- CMP (MNXM1103302; chebi:60377), C9H12N3O8P, charge -2, SMILES NC1=NC(=O)N([C@@H]2O[C@H](COP(=O)([O-])[O-])[C@@H](O)[C@H]2O)C=C1
- H(+) (MNXM1; mnx:PROTON), H, charge 1, SMILES [H+]
- 1-O-hexadecyl-2-(5Z,8Z,11Z,14Z)-eicosatetraenoyl-sn-glycero-3-phosphocholine (MNXM70815; chebi:55430), C44H82NO7P, charge 0, SMILES CCCCC/C=C\C/C=C\C/C=C\C/C=C\CCCC(=O)O[C@H](COCCCCCCCCCCCCCCCC)COP(=O)([O-])OCC[N+](C)(C)C

The same reaction in each source database:
- Rhea 54352: 1-O-hexadecyl-2-(5Z,8Z,11Z,14Z-eicosatetraenoyl)-sn-glycerol + CDP-choline = 1-O-hexadecyl-2-(5Z,8Z,11Z,14Z)-eicosatetraenoyl-sn-glycero-3-phosphocholine + CMP + H(+)
